LRP1: pathway-derived functional interactions
Reactome functional interaction network. Organism: Homo sapiens.

- LRP1 acts on [activation] ITGAV, ITGB3, ITGB5, PLAU, PLAUR, SERPINE1.
- LRP1 acts on [catalysis] AGRN, APOA1, APOA2, APOA4, APOB, APOC2, APOC3, APOE, GPC1, GPC2, GPC3, GPC4, GPC5, GPC6, HSPG2, SDC1, SDC2, SDC3, SDC4.
- LRP1 is acted on by [catalysis] APH1B, MMP14, MMP15, NCSTN, PSEN1, PSEN2, PSENEN.
- LRP1 is functionally linked, without direction, to [same complex, shared input] HPX, ITGAM, ITGB2, PDGFB, PDGFRB, PLAT.